Organism: Homo sapiens
Category: Metabolite Pathway / Metabolic

Summary
Fluconazole, known commonly as the brand name Driflucan, is an antifungal drug taken mainly orally in the form of a pill, but can also be applied topically. When taken orally it is transported from the intestine into the intestinal epithelial cell possibly via solute carrier family 15 member 1, one of 3 drug transporters into epithelial cells. It is then transported into blood vessels via ATP-binding cassette sub-family C member 3. It is then transported into the liver via transporter P-glycoprotein 1. Once in the liver, 2% is metabolized into Fluconazole N-oxide by Cytochrome P450 3A4 and 6.5% is metabolized into Glucuronidated metabolite, Fluconazole by UDP-glucuronosyltransferase 2B7. Fluconazole N-Oxide has an unknown structure due to the unknown location of the oxygen. Fluconazole also inhibits the enzymes Cytochrome P450 3A4, Cytochrome P450 2C9, Cytochrome P450 2C19, and Cytochrome P450 3A5, which are enzymes in the liver that are similar to the enzyme Fluconazole inhibits in fungal yeast cells. Fluconazole has shown to be selective to fungal cytochrome enzymes, but in patients who take Fluconazole over a long period of time or already have liver dysfunction, this can cause hepatotoxicity. Fluconazole N-oxide and Glucuronidated metabolite, Fluconazole are transported via P-glycoprotein 1 back into the blood to travel to the kidney where it will be excreted through the urine. 93.3% of the dose is excreted in the urine, 80% of which is the unchanged Fluconazole.

Proteins
Cytochrome P450 3A4 (CYP3A4, P08684); Cytochrome P450 2C9 (CYP2C9, P11712); Cytochrome P450 2C19 (CYP2C19, P33261); Cytochrome P450 3A5 (CYP3A5, P20815); Solute carrier family 15 member 1 (SLC15A1, P46059); Canalicular multispecific organic anion transporter 2 (ABCC3, O15438); UDP-glucuronosyltransferase 2B7 (UGT2B7, P16662); Cytochrome P450 1A2 (CYP1A2, P05177)

Genes in the diagram
ABCB1

Compounds and other labels in the diagram
Fluconazole; Hydrogen Ion; Liver; NADP; NADPH; Oxygen; Uridine diphosphate glucuronic acid; Water

References
PMID 1680653, PMID 16141567, PMID 8801056, PMID 2547410, PMID 16406388, PMID 11181494, PMID 3460094, PMID 3267210, PMID 2827463, PMID 3697070, PMID 14702039, PMID 11950794, PMID 9732415, PMID 10022751

Pathway: Fluconazole Metabolism (SMP0125098)